# Mercaptoethanol
KEGG compound C00928
Also called: 2-Mercaptoethanol; Thioglycol

Properties:
* Formula: C2H6OS
* Exact mass: 78.0139
* Mol weight: 78.14

Cross-references:
* CAS: 60-24-2
* PubChem: 4181
* ChEBI: 41218
* PDB-CCD: BME[PDBj]
* J-GLOBAL: J1.396J
